Organism: Homo sapiens
Source: TRRUST v2
Content: regulatory links found by sentence-based text mining and checked by hand

Activated targets (1):
- HEY1 (hes related family bHLH transcription factor with YRPW motif 1): PMID 24278031

Transcription factor: DUX4 (double homeobox 4)
